ASCC3: innate immunity interactions
Curated in InnateDB. Organism: Homo sapiens.

- CREB1 interacts with ASCC3 (physical association; ASCC3 dna). chromatin immunoprecipitation array, lymphocyte, chronic myeloid leukemia cell line, PMID 18160048
- LYL1 interacts with ASCC3 (physical association; ASCC3 dna). chromatin immunoprecipitation array, lymphocyte, chronic myeloid leukemia cell line, PMID 18160048